TBK1
Gallus gallus, iPTMnet

Note: the organism is that of the substrates

Substrates (phosphorylation sites) (1):
- TMEM173 (transmembrane protein 173): S366 (UniProt); PMID 30842653
